MNXR146979: S-adenosyl-L-methionine:tRNA adenine N1-methyltransferase

Reaction: S-adenosyl-L-homocysteine + H(+) + tRNA containing N1-methyladenine = S-adenosyl-L-methionine + tRNA adenine
Mass and charge balanced.
Compounds:
- S-adenosyl-L-homocysteine (MNXM1102167; chebi:57856), C14H20N6O5S, charge 0, SMILES NC1=NC=NC2=C1N=CN2[C@@H]1O[C@H](CSCC[C@H]([NH3+])C(=O)[O-])[C@@H](O)[C@H]1O
- H(+) (MNXM1; mnx:PROTON), H, charge 1, SMILES [H+]
- tRNA containing N1-methyladenine (MNXM9187; keggC:C04156), C21H32N5O19P3*2, charge 0, SMILES [*][C@@H]1O[C@H](COP(=O)(O)O[C@H]2[C@@H](O)[C@H](N3C=NC4=C3N=CN(C)C4=N)O[C@@H]2COP(=O)(O)O[C@H]2[C@@H](O)[C@H]([*])O[C@@H]2COP(=O)(O)O)[C@@H](O)[C@H]1O
- S-adenosyl-L-methionine (MNXM1363767; chebi:59789), C15H23N6O5S, charge 1, SMILES C[S+](CC[C@H]([NH3+])C(=O)[O-])C[C@H]1O[C@@H](N2C=NC3=C2N=CN=C3N)[C@H](O)[C@@H]1O
- tRNA adenine (MNXM740275; keggC:C17324), C20H30N5O19P3*2, charge 0, SMILES [*][C@@H]1O[C@H](COP(=O)(O)O[C@H]2[C@@H](O)[C@H](N3C=NC4=C(N)N=CN=C43)O[C@@H]2COP(=O)(O)O[C@H]2[C@@H](O)[C@H]([*])O[C@@H]2COP(=O)(O)O)[C@@H](O)[C@H]1O

The same reaction in each source database:
- KEGG R00596 (S-adenosyl-L-methionine:tRNA adenine N1-methyltransferase; S-adenosyl-L-methionine:tRNA (adenine-N1-)-methyltransferase): S-Adenosyl-L-methionine + tRNA adenine <=> S-Adenosyl-L-homocysteine + C04156
